Auranofin
Mus musculus, Comparative Toxicogenomics Database, MeSH D001310

Auranofin results in increased expression of protein:
- Cd8a, Ptgs2 (PMID 38636790)
- Hmox1 (PMID 22008538)

Auranofin results in increased activity of protein:
- Casp3 (PMID 18789312)

Auranofin results in decreased expression of protein:
- Cd274 (PMID 38636790)

Auranofin results in increased expression of mRNA:
- Hmox1 (PMID 22008538)

Auranofin results in increased oxidation of protein:
- Prdx3 (PMID 18789312)

Interactions in context:
- BAK1 mutant form inhibits the reaction [Auranofin results in increased activity of CASP3 protein] (PMID 18789312)
- BAK1 results in increased susceptibility to Auranofin (PMID 18789312)
- [BAX co-treated with BAK1] results in increased susceptibility to Auranofin (PMID 21172426)
- BAX mutant form inhibits the reaction [Auranofin results in increased activity of CASP3 protein] (PMID 18789312)
- BAX results in increased susceptibility to Auranofin (PMID 18789312)
- [PDCD1 protein affects the susceptibility to Auranofin] which affects the expression of CD274 protein (PMID 38636790)
- [PDCD1 protein affects the susceptibility to Auranofin] which affects the expression of CD8A protein (PMID 38636790)
- Auranofin inhibits the reaction [[Ionomycin co-treated with Tetradecanoylphorbol Acetate] results in increased activity of CHUK protein] (PMID 10820281)
- Auranofin inhibits the reaction [Lipopolysaccharides results in increased activity of CHUK protein] (PMID 10820281)
- Auranofin inhibits the reaction [lipopolysaccharide A results in increased degradation of IRAK1 protein] (PMID 17034761)
- Auranofin inhibits the reaction [lipopolysaccharide A results in increased activity of IRF3 protein] (PMID 17034761)
- Auranofin inhibits the reaction [lipopolysaccharide A results in increased phosphorylation of IRF3 protein] (PMID 17034761)
- Auranofin inhibits the reaction [TBK1 protein results in increased activity of IRF3 protein] (PMID 17034761)
- Auranofin inhibits the reaction [TICAM1 protein results in increased activity of IRF3 protein] (PMID 17034761)
- Auranofin inhibits the reaction [Lipopolysaccharides results in increased degradation of NFKBIA protein] (PMID 10820281)
- Auranofin inhibits the reaction [Lipopolysaccharides results in increased degradation of NFKBIB protein] (PMID 10820281)
- PDCD1 protein affects the susceptibility to Auranofin (PMID 38636790)
- [PDCD1 protein affects the susceptibility to Auranofin] which affects the expression of PTGS2 protein (PMID 38636790)
- [lipopolysaccharide A co-treated with Auranofin] results in decreased expression of PTGS2 protein (PMID 17034761)
- Auranofin inhibits the reaction [lipopolysaccharide A promotes the reaction [TLR4 protein binds to TLR4 protein]] (PMID 17034761)
- Auranofin inhibits the reaction [Lipopolysaccharides results in increased expression of TNF mRNA] (PMID 10820281)

Effects on cell and tissue processes:
- Auranofin results in increased apoptotic DNA fragmentation, in Embryo, Mammalian, Fibroblasts (PMID 18789312)
- BAK1 mutant form inhibits the reaction [Auranofin results in increased apoptotic DNA fragmentation], in Embryo, Mammalian, Fibroblasts (PMID 18789312)
- BAX mutant form inhibits the reaction [Auranofin results in increased apoptotic DNA fragmentation], in Embryo, Mammalian, Fibroblasts (PMID 18789312)
- Auranofin results in increased apoptotic process, in Embryo, Mammalian, Fibroblasts (PMID 18789312)
- Auranofin results in increased apoptotic process, in Epithelial Cells, Cell Line, Tumor (PMID 38636790)
- BAK1 mutant form inhibits the reaction [Auranofin results in increased apoptotic process], in Embryo, Mammalian, Fibroblasts (PMID 18789312)
- BAX mutant form inhibits the reaction [Auranofin results in increased apoptotic process], in Embryo, Mammalian, Fibroblasts (PMID 18789312)
- [PDCD1 protein affects the susceptibility to Auranofin] which affects apoptotic process, in Epithelial Cells, Cell Line, Tumor (PMID 38636790)
- Auranofin results in decreased cell population proliferation, in Embryo, Mammalian, Fibroblasts (PMID 18789312)
- Auranofin results in decreased cell population proliferation, in Epithelial Cells, Cell Line, Tumor (PMID 38636790)
- BAK1 mutant form affects the reaction [Auranofin results in decreased cell population proliferation], in Embryo, Mammalian, Fibroblasts (PMID 18789312)
- BAX mutant form affects the reaction [Auranofin results in decreased cell population proliferation], in Embryo, Mammalian, Fibroblasts (PMID 18789312)
- [PDCD1 protein affects the susceptibility to Auranofin] which affects cell population proliferation, in Epithelial Cells, Cell Line, Tumor (PMID 38636790)
- Auranofin inhibits the reaction [oligomycin A results in increased negative regulation of ATP biosynthetic process], in Myocytes, Cardiac, Cell Line (PMID 28942281)
- Auranofin inhibits the reaction [Oxygen deficiency results in increased negative regulation of ATP biosynthetic process], in Myocytes, Cardiac, Cell Line (PMID 28942281)
- Auranofin results in increased positive regulation of cell death, in Microglia, Cell Line (PMID 23942037)
- Auranofin results in decreased positive regulation of mitochondrial membrane potential, in Myocytes, Cardiac, Cell Line (PMID 28942281)
- Auranofin inhibits the reaction [Vitamin A results in increased positive regulation of retinoic acid receptor signaling pathway], in Embryo, Mammalian, Fibroblasts, Cell Line (PMID 26820057)
